Tetradecanoylphorbol Acetate
Chlorocebus aethiops, Comparative Toxicogenomics Database, MeSH D013755

Tetradecanoylphorbol Acetate results in increased phosphorylation of protein:
- PRKD1 (PMID 21189263)

Interactions in context:
- Tetradecanoylphorbol Acetate results in increased expression of and results in increased secretion of ADM protein (PMID 16343043)
